Possible Homo sapiens genes, matched automatically to the figure's text: IRS1, PTEN, PDK1, TSC2, TSC1, RHEB, EIF4E

Caption: Diagram of the mTOR signalling pathway (see text for details). mTOR is a central regulator of cell growth and proliferation in response to environmental and nutritional conditions. The mTOR signalling pathway is regulated by growth factors, amino acids, and ATP and O2 levels. Signalling through mTOR modulates several downstream pathways that regulate cell-cycle progression, translation initiation, transcriptional stress responses, protein stability, and survival of cells.
Paper: The mTOR Signalling Pathway in Human Cancer. Helena Pópulo, et al. Int J Mol Sci. 2012;13(2):1886-1918. PMC3291999, F3
Pathway figure: MTOR signalling pathway (see text for details)
